MNXR202118: reaction in the MetaNetX namespace

Reaction: diphosphate + talarodiene = (2E,6E,10E)-geranylgeranyl diphosphate
Mass and charge balanced.
Compounds:
- diphosphate (MNXM11; chebi:33019), HO7P2, charge -3, SMILES [H]OP(=O)([O-])OP(=O)([O-])[O-]
- talarodiene (MNXM1378104; chebi:193158), C20H32, charge 0, SMILES C/C1=C/CC2=CC(C)(C)CC[C@]2(C)C[C@H]2[C@@H](C)CC[C@@H]12
- (2E,6E,10E)-geranylgeranyl diphosphate (MNXM728266; chebi:58756), C20H33O7P2, charge -3, SMILES CC(C)=CCC/C(C)=C/CC/C(C)=C/CC/C(C)=C/COP(=O)([O-])OP(=O)([O-])[O-]

The same reaction in each source database:
- Rhea 74547: (2E,6E,10E)-geranylgeranyl diphosphate = talarodiene + diphosphate
